Automatic matches of the figure's words to Homo sapiens gene names (unchecked): CTSF, CD74, CD27, NECAP2, DTNB, FXR2, HLA-DRA, TNFRSF14, PDIA3, CFL1, GSN, FPR1, TRAF1, TAP1, ACTG1, TNIK, TRIM37, CD40, TRAF2, CHUK, BCL10, CYBA, PRKCE, MSN, WAS, NCF2, ZBTB25, BTK, VASP, PDGFRA, LTBR, CBL, EVL, SRC, BLK, PLEKHD1, RPS27A, SMURF1, STK35, BAS, PAPPA, RHOD, CDC42, PRKCZ, CD48, LCP2, CNN3, BCR, LAT, CD36, IRS2, SHC1, ITK, CSK, NCK1, KIT, LYN, TPR, MCAM, SYK, SOS1, LCK, HIPK2, RRAS, PIK3CA, JAK3, PIK3R2, CDC27, FBN2, VAV2, PLIN3, MEF2C, FAS, SLC3A2, TUB, RNF123, SNAPIN, PRKACA, EGFR, PTPRS, TUBA4A, BTC, SH2D3A, SHC3, ELF3, PSMD8, E2F4, FER, KRT7, GRB14, CD4, NFKBIA, ARHGAP17, CDH1, IGF1, GNA12, ACE, GNB5, GNB1, GPRASP1, GCGR, GNG13, GNG12, GNB2, GNAS, LHB, CAMLG, UBC, IGF1R, SNCA, AR, GNAQ, LHCGR, EDNRA, GNA11, EGF, KL, PRKCB, GRAP, ITCH, CNR1, UPF1, DCP2, CRK, RPS15, UPF2, EXOSC6, EXOSC8, EXOSC10, SMG1, HRAS, PSMA1, CRKL, APP, ECT2, STAT5A, PSMA3, GHR, ITGAM, CD3D, KIR3DL1, HLA-B, HLA-C
Automatic matches of the figure's words to Mus musculus gene names (unchecked): Ctsf, Cd74, alp, Cd27, Necap2, Dtnb, fa, Fxr2, Ifna, Tnfrsf14, Pdia3, Cfl1, Gsn, Fpr1, Traf1, Tap1, Actg1, Tnik, ap, Trim37, Cd40, Traf2, Chuk, Bcl10, Apk, Cyba, Prkce, Msn, Was, Fcr, Ncf2, Zbtb25, Btk, Vasp, Pdgfra, Ltbr, Cbl, Evl, Src, Blk, Plekhd1, Rps27a, Smurf1, Stk35, Bas, Pappa, Rhod, Cdc42, Prkcz, Cd48, Lcp2, Cnn3, Bcr, Lat, Cd1, Cd36, Irs2, Kap, Shc1, Itk, Fyn, Csk, Nck1, Kit, Lyn, Tpr, Mcam, Syk, Sos1, Lck, Hipk2, Rras, Pik3ca, Jak3, Pik3r2, Cdc27, Fbn2, Vav2, Plin3, pr, Mef2c, Fas, Slc3a2, Tub, Rnf123, Snapin, Prkaca, Egfr, Ptprs, Tuba4a, Btc, Shc3, Elf3, Psmd8, E2f4, Fer, Krt7, Grb14, Cd4, Nfkbia, Arhgap17, Cdh1, Igf1, Gna12, Ace, Gnb5, Gnb1, Adre, Gprasp1, Gcgr, Gng13, Gng12, Gnb2, Gnas, Lhb, Igf1r, Snca, Ar, Gnaq, Lhcgr, Ednra, Gna11, Egf, Kl, Prkcb, Grap, Araf, Itch, Cnr1, Upf1, Dcp2, Crk, Rps15, Upf2, Exosc6, Exosc8, Exosc10, Smg1, Hras, Psma1, Crkl, App, Ect2, Stat5a, Psma3, Ghr, Itgam, Cd3d, Kir3dl1

Caption: PPI networks. (a) Islet PPI network constructed from genes in islet-enriched pathways (MSEA, FDR<0.05) and high-confidence curated physical interactions. Edges are undirected PPIs; node size reflects connectivity degree. (b) Lymphocyte PPI network built as in (a), highlighting immune signalling hubs (e.g. LCK, FYN, CRKL, SOS1/2, STAT5) and modules for GPCR signalling, mRNA metabolism, natural killer cell cytotoxicity and signal transduction. Blue circles indicate p<5×10–6 in GWAS; a larger node size indicates a KD gene; grey nodes represent non-member genes (not derived from GWAS data); coloured nodes represent member genes
Paper: Multi-tissue multi-omics integration reveals tissue-specific pathways, gene networks and drug candidates for type 1 diabetes. Montgomery Blencowe, et al. Diabetologia. 2026 Apr 15;69(7). PMC13236778, F7
Pathway figure: PPI networks
